Model for the regulation of cartilage differentiation by Hoxc-8
Evidence for regulation of cartilage differentiation by the homeobox gene Hoxc-8. Y. Gloria Yueh, et al. Proc Natl Acad Sci U S A. 1998 Aug 18;95(17):9956-9961. PMC21443, F4

Model for the regulation of cartilage differentiation by Hoxc-8. Hoxc-8 leads to accumulation of proliferating precursor cells, thus interfering negatively with the progression of differentiation. The signaling molecule Indian hedgehog (ihh) has been shown to negatively modulate the rate of differentiation at the level of prehypertrophic cells. Because patched, the receptor for ihh, is expressed in the adjoining perichondrium, this signalling pathway acts indirectly (broken line) on chondrocyte differentiation (). Hoxc-8 is expressed in and directly affects chondrocytes prior to the prehypertrophic stage upstream of ihh.

Text mining of the figure suggests these Homo sapiens genes: SHH, PTCH2, IHH, HOXC8, PTCH1, DHH
